# adenosine deoxyribonucleotides de novo biosynthesis II (PWY-7220)

Organism: Pseudomonas aeruginosa PAO1
Source: PAMDB

## Reactions of these enzymes among the pathway's metabolites
1. dADP + Adenosine triphosphate => Adenosine diphosphate + dATP + ADP; enzyme: Nucleoside diphosphate kinase (ndk)

## Proteins
Ribonucleoside-diphosphate reductase 1 subunit alpha (nrdA, PA1156); Ribonucleoside-diphosphate reductase 1 subunit beta (nrdB, PA1155); Nucleoside diphosphate kinase (ndk, PA3807); Anaerobic ribonucleoside-triphosphate reductase (nrdD, PA1920)

## Metabolites
ATP; dATP; H2O; dADP; ADP